MNXR168591: reaction in the MetaNetX namespace

Reaction: 2-methylpropanoyl-CoA (MNXM1104531) + (R)-carnitine (MNXM1105737) = O-isobutanoyl-(R)-carnitine (MNXM1106130) + CoA (MNXM727276)
Mass and charge balanced.
Compounds:
- 2-methylpropanoyl-CoA (MNXM1104531; chebi:57338), C25H38N7O17P3S, charge -4, SMILES CC(C)C(=O)SCCNC(=O)CCNC(=O)[C@H](O)C(C)(C)COP(=O)([O-])OP(=O)([O-])OC[C@H]1O[C@@H](N2C=NC3=C2N=CN=C3N)[C@H](O)[C@@H]1OP(=O)([O-])[O-]
- (R)-carnitine (MNXM1105737; chebi:16347), C7H15NO3, charge 0, SMILES C[N+](C)(C)C[C@H](O)CC(=O)[O-]
- O-isobutanoyl-(R)-carnitine (MNXM1106130; chebi:84838), C11H21NO4, charge 0, SMILES CC(C)C(=O)O[C@H](CC(=O)[O-])C[N+](C)(C)C
- CoA (MNXM727276; chebi:57287), C21H32N7O16P3S, charge -4, SMILES CC(C)(COP(=O)([O-])OP(=O)([O-])OC[C@H]1O[C@@H](N2C=NC3=C2N=CN=C3N)[C@H](O)[C@@H]1OP(=O)([O-])[O-])[C@@H](O)C(=O)NCCC(=O)NCCS

The same reaction in each source database:
- Rhea 44988: 2-methylpropanoyl-CoA + (R)-carnitine = O-isobutanoyl-(R)-carnitine + CoA
